MNXR97625: DNAD transport, nuclear trhough pore

Reaction: deamido-NAD(+) [side 1] = deamido-NAD(+) [side 2]
Mass and charge balanced. Transport between compartments.

The same reaction in each source database:
- BiGG DNADtn (DNAD transport, nuclear trhough pore): Deamino-NAD+ [nucleus] = Deamino-NAD+ [cytosol]
